FBXL18: innate immunity interactions
Curated in InnateDB. Organism: Homo sapiens.

EZH2 interacts with FBXL18 (physical association). anti bait coimmunoprecipitation, epithelial cell, prostate gland, PMID 24457600; affinity chromatography technology, PMID 24457600
FBXL18 interacts with CUL1 (physical association). affinity chromatography technology, PMID 21145461; anti tag coimmunoprecipitation, epithelial cell, embryonic kidney cell line, PMID 21145461
FBXL18 interacts with NEDD8 (physical association). affinity chromatography technology, PMID 18247557; anti tag coimmunoprecipitation, epithelial cell, embryonic kidney cell line, PMID 21145461